Pathway figure: Amode of sporophytic self-incompatibility signaling pathway regulated by the ARCI
Paper: Proteomics Advances in the Understanding of Pollen–Pistil Interactions. Ziyang Fu, et al. Proteomes. 2014 Dec;2(4):468-484. PMC5302694, F2
Text mining of the figure suggests these Homo sapiens genes: ZNF148, KITLG, TUBE1

Caption: Amode of sporophytic self-incompatibility signaling pathway regulated by the ARCI. When the cognate S-locus cysteine-rich protein (SCR) binds to the extracellular domain of SRK, its intracellular domain is activated and relieves inhibition from THL proteins. A phosphorylation cascades transfer from the MLPK to ARC1. The phosphorylated ARC1 E3 ubiquitin ligase, supported by the E1 and E2 ligase, may activate the ubiquitination and degradation of EXO70A1. The ARC1-mediated degradation of EXO70A1 leads to the inhibition secretion of “compatible” factors to reject the “self” pollens.
